A human gene variant entry

## Variations
mutations; OmimVar: 605988

## Networks
Double-strand break repair (nt06506)

## Diseases
T-B-Severe combined immunodeficiency (H00092)
Omenn syndrome (H02554)

The variant described above: ARTEMIS mutation
KEGG variant 64421v1, Homo sapiens
Type: Loss of function
Gene: DCLRE1C  protein artemis isoform a

## References
Ege M et al. Omenn syndrome due to ARTEMIS mutations. Blood 105:4179-86 (2005) doi:10.1182/blood-2004-12-4861
Al-Herz W et al. DNA recombination defects in Kuwait: Clinical, immunologic and genetic profile. Clin Immunol 187:68-75 (2018) doi:10.1016/j.clim.2017.10.006
